Regulon: Bll4368 regulon
Organism: Bradyrhizobium sp. BTAi1
Source: RegPrecise 3
Regulator type: Transcription factor
Size: 4 genes in 3 operons
Method: comparative genomics reconstruction; positions are relative to the first gene's start codon
Biological process: Glycolate utilization; Lactate utilization
Regulator family: GntR/Others
Regulator locus tag: BBta_5730
Regulog: Bll4368 - Rhizobiales

Regulated operons:
Operon dld2-AZC_4683
  Site: AAATTGCATGCAATCT at -98 (score 4.8)
  dld2 (BBta_5731): D-lactate dehydrogenase, alternative
  AZC_4683 (BBta_5732): Uncharacterized protein, possibly involved in utilization of glycolate and propanediol
Operon Bll4368
  Sites: TGATTGCATGCAATTT at -100 (score 4.7); ATAACGAATTCATATA at -67 (score 4.3)
  Bll4368 (BBta_5730): Transcriptional regulator associated with tricarboxylic transport, GntR family
Operon sgaA
  Sites: TATATGAATTCGTTAT at -86 (score 4.3); AAATTGCATGCAATCA at -53 (score 4.7)
  sgaA (BBta_5729): Serine--glyoxylate aminotransferase (EC 2.6.1.45)
